Complex: TCF4-ZIC2 complex
Species: Homo sapiens
Database: CORUM
Functions: Wnt signaling pathway
Cell line: 293T cells
Purification: coimmunoprecipitation
Reference: PMID 21908606

Subunits (2):
- ZIC2 (Zic family zinc finger 2): Zinc finger protein ZIC 2
- TCF4 (transcription factor 4): Transcription factor 4
